Aortic Aneurysm, Thoracoabdominal
Organism: Homo sapiens
Source: DisGeNet, disease

Members (6):
1. ACTA2, FBN1, MMP2, MMP9, TGFB2, TGFBR2